Purine Biosynthesis (Adenine) in Methanothermobacter marburgensis str. Marburg
Subsystem of Casini2022 - Methanothermobacter marburgensis Marburg (BioModels MODEL2211290003), a genome-scale metabolic model of Methanothermobacter marburgensis str. Marburg. It holds 8 reactions and 9 genes.

reaction | equation | compartment | EC | gene rule | PMID
SurE: 5'-nucleotidase (AMP) | AMP + H2O <=> Adenosine + Phosphate | cytosol | 3.1.3.5 | ISG34_00110 | -
Adenine phosphoribosyltransferase | Adenine + 5-Phospho-alpha-D-ribose 1-diphosphate <=> AMP + Diphosphate + Intracellular proton, H+_c | cytosol | 2.4.2.7 | ISG34_08420 | -
AdkA: Adenylate kinase | AMP + ATP + Intracellular proton, H+_c => 2 ADP | cytosol | 2.7.4.3 | ISG34_02565 or ISG34_01200 or ISG34_01015 | -
Nucleoside-triphosphatase (ATP) | ATP + H2O => ADP + Intracellular proton, H+_c + Phosphate | cytosol | 3.6.1.15 | ISG34_07205 | -
Nucleoside-triphosphatase (dATP) | dATP, 2'-Deoxyadenosine 5'-triphosphate, Deoxyadenosine 5'-triphosphate, Deoxyadenosine triphosphate + H2O => dADP, 2'-Deoxyadenosine 5'-diphosphate + Intracellular proton, H+_c + Phosphate | cytosol | 3.6.1.15 | ISG34_07205 | -
PurA: Adenylosuccinate synthetase | L-Aspartate + Guanosine 5'-triphosphate + 5'-IMP, ribosylhypoxanthine monophosphate, inosinate, inosine monophosphate => Adenylosuccinate, N6-(1,2-dicarboxyethyl)-AMP + Guanosine 5'-diphosphate + 2 Intracellular proton, H+_c + Phosphate | cytosol | 6.3.4.4 | ISG34_04920 | -
PurB: Adenylosuccinate lyase | Adenylosuccinate, N6-(1,2-dicarboxyethyl)-AMP <=> AMP + Fumarate, Fumaric acid | cytosol | 4.3.2.2 | ISG34_00595 | -
Ndk: Nucleoside-diphosphate kinase (ATP:GDP) | ATP + Guanosine 5'-diphosphate => ADP + Guanosine 5'-triphosphate | cytosol | 2.7.4.6 | ISG34_03520 | -